# histidine transport system permease protein
KEGG ortholog K10015
Symbol: hisM

Pathways
* ABC transporters (map02010)

Functional classification
* KEGG Orthology (KO) > Brite Hierarchies > Protein families: signaling and cellular processes > Transporters
* Transporters > ABC transporters, prokaryotic type > Phosphate and amino acid transporters > Lysine/arginine/ornithine transporter
* Transporters > ABC transporters, prokaryotic type > Phosphate and amino acid transporters > Histidine transporter

Genes in model organisms
* Escherichia coli K-12 MG1655: hisM
* Pseudomonas aeruginosa PAO1: hisM

Cross-references
* COG: COG4160
* TC: 3.A.1.3.1 3.A.1.3.29

References
* Walshaw DL et al. Distribution of a sub-class of bacterial ABC polar amino acid transporter and identification of an N-terminal region involved in solute specificity. FEBS Lett 414:397-401 (1997) PMID:9315727
* Liu PQ et al. Modulation of ATPase activity by physical disengagement of the ATP-binding domains of an ABC transporter, the histidine permease. J Biol Chem 274:18310-8 (1999) doi:10.1074/jbc.274.26.18310
* Ren D et al. Stationary-phase quorum-sensing signals affect autoinducer-2 and gene expression in Escherichia coli. Appl Environ Microbiol 70:2038-43 (2004) doi:10.1128/AEM.70.4.2038-2043.2004
